PEX34 (SGD:S000000561)
GO-CAM causal activity model. Organism: Saccharomyces cerevisiae S288C.

Annotated activities:
- PEX34 acts in peroxisome organization [genetic interaction: PMID 21441307]
- PEX34 has peroxisome-mitochondrion membrane tether activity; occurs in peroxisomal-mitochondrial contact site [direct assay, mutant phenotype: PMID 29720625]
Other statements:
- PEX34 (located in cytoplasm) [high throughput direct assay: PMID 14562095]
- PEX34 (located in peroxisomal membrane) [direct assay: PMID 21441307]